Pathway figure: UPR pathway under ER stress
Paper: Redox signaling and unfolded protein response coordinate cell fate decisions under ER stress. Zhe Zhang, et al. Redox Biol. 2019 Jul;25:101047. PMC6859529, F3
Automatic matches of the figure's words to Homo sapiens gene names (unchecked): EIF2A, XBP1, ATF4
Automatic matches of the figure's words to Mus musculus gene names (unchecked): Eif2a, Xbp1, Atf4

Caption: UPR pathway under ER stress. Under physiological conditions, BiP binds with and inhibits IRE1α, ATF6α and PERK. When ER stress occurs, the misfolded peptides sequester BiP to release the three UPR transducers. IRE1α undergoes homodimerization and autophosphorylation, subsequently activating the endoribonuclease activity to splice XBP1 mRNA. The encoded XBP1s from spiced mRNA acts as a transcription factor to induce transcription of various target genes. ATF6 oligomer that exists under normal condition is reduced and exported from the ER to the Golgi, where it is proteolysed by Golgi-resident proteases, S1P and S2P. The truncated ATF6 translocates to the nucleus and induces transcription of target genes. PERK activation requires oligerization and autophosphorylation, which obtains the ability to phosphorylate eIF2α. Phosphorylated eIF2α transiently downregulates protein synthesis to decreasing ER protein load, or selectively translates ATF4, which is a transcription factor for a series of UPR target genes.
